YiaJ regulon
Salmonella typhimurium LT2, RegPrecise 3

Biological process: L-lyxose utilization
Effector: Ascorbate-6-phosphate
Regulator family: IclR
Regulator locus tag: STM3667
Regulog: YiaJ - Enterobacteriales
Regulator type: Transcription factor
Regulation mode: repressor
Size: 11 genes in 2 operons
Method: comparative genomics reconstruction; positions are relative to the first gene's start codon

Regulated operons:
- yiaK-yiaL-cheX-yiaM-yiaN-yiaO-lyxK-sgbH-sgbU-sgbE. Site: ATTTGGAACTAGATTTCGCAT at -82 (score 6). Genes: yiaK (STM3668): 2,3-diketo-L-gulonate dehydrogenase, NADH-dependent; yiaL (STM3669): hypothetical protein; cheX (STM3670): putative chemotaxis protein; yiaM (STM3671): predicted 3-dehydro-L-gulonate TRAP transporter, small inner membrane subunit; yiaN (STM3672): predicted 3-dehydro-L-gulonate TRAP transporter, large inner membrane subunit; yiaO (STM3673): predicted 3-dehydro-L-gulonate TRAP transporter, substrate-binding periplasmic protein; lyxK (STM3674): L-xylulose kinase; sgbH (STM3675): 3-keto-L-gulonate 6-phosphate decarboxylase; sgbU (STM3676): putative 3-hexulose-6-phosphate isomerase; sgbE (STM3677): L-ribulose-5-phosphate 4-epimerase.
- yiaJ. Site: ATGCGAAATCTAGTTCCAAAT at -168 (score 6.2). Genes: yiaJ (STM3667): transcriptional regulator of L-lyxose catabolism, IclR family.
